Pathway figure: Biosynthetic pathway of adenosylcobalamin
Paper: Metabolic engineering of Escherichia coli for de novo biosynthesis of vitamin B12. Huan Fang, et al. Nat Commun. 2018;9:4917. PMC6249242, F1
Automatic matches of the figure's words to Homo sapiens gene names (unchecked): COBL, THRSP, NOCT, F8, APP, MT-CYB, THRB, THRA, LYST

Caption: Biosynthetic pathway of adenosylcobalamin. Endogenous enzymes from E. coli are shown in black. Enzymes from aerobic bacteria such as B. melitensis, R. capsulatus, S. meliloti, and R. palustris are shown in magenta. Enzymes from S. typhimurium are shown in blue. Ado represents the abbreviation of adenosyl
